Organism: Saccharomyces cerevisiae S288C
Source: Gene Ontology annotations (SGD)

Targets (2):
- IME1 (S000003854), transcription factor IME1: target of protein serine/threonine kinase activity, direct assay, PMID 7969131
- UME6 (S000002615), DNA-binding transcriptional regulator UME6: target of protein serine/threonine kinase activity, direct assay, PMID 9372955

Protein: RIM11
Regulator gene: S000004747, serine/threonine protein kinase RIM11
